poly [ADP-ribose] polymerase 1
KEGG ortholog K24070
Symbol: PARP1
EC: 2.4.2.30

## Pathways
Base excision repair (map03410)
NF-kappa B signaling pathway (map04064)
Apoptosis (map04210)
Longevity regulating pathway - worm (map04212)
Apoptosis - fly (map04214)
Necroptosis (map04217)
Diabetic cardiomyopathy (map05415)

## Functional classification
KEGG Orthology (KO) > Brite Hierarchies > Protein families: genetic information processing > DNA replication proteins
KEGG Orthology (KO) > Brite Hierarchies > Protein families: genetic information processing > Chromosome and associated proteins
KEGG Orthology (KO) > Brite Hierarchies > Protein families: genetic information processing > DNA repair and recombination proteins
Enzymes > 2. Transferases > 2.4  Glycosyltransferases > 2.4.2  Pentosyltransferases > 2.4.2.30  NAD+ ADP-ribosyltransferase
DNA replication proteins > Eukaryotic type > DNA Replication Termination Factors > Other termination factors
Chromosome and associated proteins > Eukaryotic type > Centrosome formation proteins > Centriole proteins
DNA repair and recombination proteins > Eukaryotic type > SSBR (single strand breaks repair) > BER (base exicision repair) > Other BER factors

## Genes in model organisms
Homo sapiens (human): PARP1
Mus musculus (house mouse): Parp1
Drosophila melanogaster (fruit fly): Parp1
Caenorhabditis elegans (nematode): parp-1
Arabidopsis thaliana (thale cress): PARP1
Rattus norvegicus (rat): Parp1
Danio rerio (zebrafish): parp1
Oryza sativa japonica (Japanese rice): ADPRT-1

## Cross-references
GO: 0003950

## References
Ahel I et al. Poly(ADP-ribose)-binding zinc finger motifs in DNA repair/checkpoint proteins. Nature 451:81-5 (2008) doi:10.1038/nature06420
Cherney BW et al. cDNA sequence, protein structure, and chromosomal location of the human gene for poly(ADP-ribose) polymerase. Proc Natl Acad Sci U S A 84:8370-4 (1987) PMID:2891139
